oxosorbicillinol biosynthetic gene cluster (FunBGCs FBGC00209)

Organism: Penicillium rubens Wisconsin 54-1255
Core enzymes: NR-PKS, HR-PKS

Genes, in cluster order
- sorC (PCH_Pc21g05060; CAP95403.1): FAD-dependent monooxygenase SorC
- sorB (PCH_Pc21g05070; CAP95404.1): polyketide synthase SorB
- sorA (PCH_Pc21g05080; CAP95405.1): polyketide synthase SorA
- sorR2 (PCH_Pc21g05090; CAP95406.1): transcription factor SorR2
- sorT (PCH_Pc21g05100; CAP95407.1): major facilitator superfamily transporter SorT
- sorD (PCH_Pc21g05110; CAP95408.1): FAD-linked oxidoreductase SorD

References: PMID 28618182, doi:10.1111/1751-7915.12736